Serine/threonine-protein kinase STE11 (STE11, UniProt P23561)

Organism: Saccharomyces cerevisiae S288C
EC: 2.7.11.25

Function
Serine/threonine protein kinase required for cell-type-specific transcription and signal transduction in yeast. It is thought that it phosphorylates the STE7 protein kinase which itself, phosphorylates the FUS3 and or KSS1 kinases.

Regulation
High osmolarity signaling protein SHO1 activates (+) Serine/threonine-protein kinase STE11
Serine/threonine-protein kinase STE11 activates (+) MAP kinase kinase PBS2
Serine/threonine-protein kinase STE20 activates (+) Serine/threonine-protein kinase STE11
Serine/threonine-protein kinase CLA4 activates (+) Serine/threonine-protein kinase STE11
STE50 activates (+) Serine/threonine-protein kinase STE11
Serine/threonine-protein kinase STE11 activates (+) Phopsphorylated serine/threonine-protein kinase STE7